Organism: Vibrio angustum S14
Source: RegPrecise 3
Regulator type: Transcription factor
Regulation mode: repressor (activator)
Size: 17 genes in 13 operons
Method: comparative genomics reconstruction; positions are relative to the first gene's start codon

Regulated operons:
- gpmM. Site: TGTAGTAAAATTACA at -108 (score 5.4). Genes: gpmM (VAS14_21577): 2,3-bisphosphoglycerate-independent phosphoglycerate mutase (EC 5.4.2.1).
- pckA. Site: TGAAATATAATTACA at -295 (score 5.1). Genes: pckA (VAS14_23029): Phosphoenolpyruvate carboxykinase [ATP] (EC 4.1.1.49).
- ppc. Sites: TGAAACAAAATTACA at -163 (score 4.6); TGTAACTAAATTACG at -28 (score 5). Genes: ppc (VAS14_21427): Phosphoenolpyruvate carboxylase (EC 4.1.1.31).
- pepD. Site: CGTAATTAACTTTCA at -364 (score 4.4). Genes: pepD (VAS14_16781): Aminoacyl-histidine dipeptidase (Peptidase D) (EC 3.4.13.3).
- aceB-aceA. Site: TGTAATAAAATTACG at -297 (score 5.4). Genes: aceB (VAS14_06773): Malate synthase (EC 2.3.3.9); aceA (VAS14_06768): Isocitrate lyase (EC 4.1.3.1).
- gltB-gltD. Site: CGTAAATAAAATACA at -495 (score 4.6). Genes: gltB (VAS14_07734): Glutamate synthase [NADPH] large chain (EC 1.4.1.13); gltD (VAS14_07739): Glutamate synthase [NADPH] small chain (EC 1.4.1.13).
- focA-pflB. Sites: TGTAACAAAATTACA at -219 (score 5.1); TGTTATAAAATTTCA at -115 (score 4.5). Genes: focA (VAS14_06508): Formate efflux transporter (TC 2.A.44 family); pflB (VAS14_06513): Pyruvate formate-lyase (EC 2.3.1.54).
- lctP. Site: TGTAGTTTAATTACT at -406 (score 5). Genes: lctP (VAS14_01376): L-lactate permease.
- gapA. Site: TGTAATTTTACTACC at -55 (score 5.1). Genes: gapA (VAS14_06013): NAD-dependent glyceraldehyde-3-phosphate dehydrogenase (EC 1.2.1.12).
- pntA-pntB. Site: TGTATTTTTACTACA at -85 (score 5). Genes: pntA (VAS14_11949): NAD(P) transhydrogenase alpha subunit (EC 1.6.1.2); pntB (VAS14_11954): NAD(P) transhydrogenase subunit beta (EC 1.6.1.2).
- pflA. Site: TGTAATAAAATAACA at -46 (score 4.9). Genes: pflA (VAS14_06518): Pyruvate formate-lyase activating enzyme (EC 1.97.1.4).
- tpiA. Site: TATATTTTTACTACA at -57 (score 4.3). Genes: tpiA (VAS14_21527): Triosephosphate isomerase (EC 5.3.1.1).
- grcA. Site: TGTAAAATAACAACA at -230 (score 4.4). Genes: grcA (VAS14_07684): Autonomous glycyl radical cofactor.

Regulon: HexR regulon
Biological process: Central carbohydrate metabolism
Effector: 2-keto-3-deoxy-6-phosphogluconate
Regulator family: RpiR
Regulator locus tag: VAS14_00846
Regulog: HexR - Vibrionales
